Reaction: L-proline [side 1] + L-serine [side 2] = L-proline [side 2] + L-serine [side 1]
Mass and charge balanced. Transport between compartments.
Compounds:
- L-proline (MNXM114; chebi:60039), C5H9NO2, charge 0, SMILES O=C([O-])[C@@H]1CCC[NH2+]1
- L-serine (MNXM737787; chebi:33384), C3H7NO3, charge 0, SMILES [NH3+][C@@H](CO)C(=O)[O-]

The same reaction in each source database:
- BiGG: L-Serine [cytosol] + L-Proline [extracellular] = L-Proline [cytosol] + L-Serine [extracellular]
- VMH: L-serine [extracellular] + L-proline [cytosol] => L-serine [cytosol] + L-proline [extracellular]

Names: Amino Acid-Polyamine-Organocation (APC)
EC numbers: 2.A.3.8.1
Source identifiers: BiGG r1591, VMH r1591
MetaNetX MNXR105545
